ATP-dependent chromatin remodelers

Organism: Homo sapiens
Source: Reactome R-HSA-9932444

ATP-dependent chromatin remodelers use the energy from ATP hydrolysis to organize or rearrange nucleosomes by altering histone-DNA contacts (reviewed in de la Serna et al, 2006; Hargreaves and Crabtree, 2011; Narlikar et al, 2013; Clapier et al, 2017; Eustermann et al, 2024). There are four main classes of mammalian ATP-dependent chromatin remodellers: SWI/SNF (for switch/sucrose non-fermenting, initially characterized in S. cerevisiae); ISWI (imitation switch), chromodomain helicase DNA-binding (CHD) and INO80 (inositol requiring mutant 80). Each of these complexes is characterized by a SWI2/SNF2-family ATPase domain that contributes the catalytic function and translocates the DNA along the histone core of the nucleosome (reviewed in Narlikar et al, 2013; Clapier et al, 2017; Eustermann et al, 2024). The remainder of the 1 - 1.5MDa complexes are made up of accessory proteins that modulate ATPase activity and contribute to target recognition and specificity by interacting with nucleosomes and histone tails (reviewed in Hargreaves and Crabtree, 2011; Narlikar et al, 2013; Clapier et al, 2017; Eustermann et al, 2024).
Human SWI/SNF ATPases bind acetylated nucleosomes through the bromodomains of their two alternative catalytic subunits, SMARCA2 (also known as BRM) or SMARCA4 (BRG1) (Hassan et al, 2002; Singh et al, 2006; Singh et al, 2007; reviewed in Euskirchen et al 2012). Histone and DNA contacts are also mediated by other protein components of the SWI/SNF complex (reviewed in Euskirchen et al, 2012; Cenik and Shilatifard, 2021). SWI/SNF chromatin remodellers are generally involved in gene activation or repression and provide access to chromatin by repositioning or ejecting nucleosomes (reviewed in Eustermann et al, 2024).
Human CHD family ATPases contain one of nine catalytic CHD protein paralogs. DNA-binding is mediated by contacts between methylated histones and the chromodomain of CHD1-9, as well as through other protein constituents of the ATPase complex (Bannister et al, 2001; Lachner et al, 2001; Flanagan et al, 2005; Sims et al, 2005; reviewed in Eustermann et al, 2024). CHD family ATPases are involved in diverse chromatin remodelling activities, including nucleosome assembly and spacing, access to regulatory elements and changes to histone composition (reviewed in Clapier et al, 2017).
Human ISWI family ATPases contain one of two potential catalytic subunits, SMARCA5 (also known as SNF2H) or SMARCA1 (SNF2L), that interact with unmodified histone tails through their SANT domains (Grune et al, 2003; Boyer et al, 2004). ISWI complexes are generally involved in nucleosome maturation and regulation of spacing and assembly, often resulting in repressive gene states, but some are also involved in transcriptional activation (Xiao et al, 2001; reviewed in Clapier et al, 2017; Eustermann et al, 2024).
Human INO80 family ATPases contain one of three catalytic subunits, INO80, SRCAP or EP400. INO80 complexes generally contribute more to histone exchange than to nucleosome spacing, assembly or access (reviewed in Clapier et al, 2017; Eustermann et al, 2024).
Evidence (PubMed): 11242053, 11583616, 11242054, 32958894, 14536084, 12419247, 21358755, 23911317, 17582821, 16263726, 22952240, 28512350, 17081121, 38081975, 16372014, 15040448, 16708073

Part of: Chromatin organization
Contains the pathways:
- SWI/SNF chromatin remodelers
- CHD chromatin remodelers

Participating genes (sub-pathways included) (161): ACTB, ACTL6A, ACTL6B, ADNP, ADNP2, ARID1A, ARID1B, ARID2, AXIN2, BCL11A, BCL11B, BCL7A, BCL7B, BCL7C, BICRA, BICRAL, BRD7, BRD9, CBX1, CBX3, CDC73, CDK2AP1, CDK2AP2, CHD1, CHD2, CHD3, CHD4, CHD5, CHD6, CHD7, CHD8, CHD9, CHERP, CREBBP, CTCF, CTNNB1, CTR9, DDX42, DDX46, DHX15, DKK2, DPF1, DPF2, DPF3, EP300, FAM124B, FBP1, G6PC1, GATAD2A, GATAD2B, H2AB1, H2AC14, H2AC18, H2AC20, H2AC4, H2AC6, H2AC7, H2AJ, H2AX, H2AZ2, H2BC1, H2BC11, H2BC12, H2BC12L, H2BC13, H2BC14, H2BC15, H2BC17, H2BC21, H2BC26, H2BC3, H2BC4, H2BC5, H2BC9, H3-3A, H3C1, H3C15, H4C1, HDAC1, HDAC2, IGF2, IKZF1, IKZF2, IKZF3, LEO1, MAFK, MBD2, MBD3, MBD3L1, MBD3L2, MTA1, MTA2, MTA3, MYOD1, MYOG, NFE2L2, NKD2, NQO1, NR2C2, NR2F2, PAF1, PBRM1, PCK1, PHF10, PHF5A, PHF6, PUF60, PWWP2A, PWWP2B, RBBP4, RBBP7, RBM17, RTF1, SF3A1, SF3A2, SF3A3, SF3B1, SF3B2, SF3B3, SF3B4, SF3B5, SF3B6, SKIC8, SMARCA2, SMARCA4, SMARCB1, SMARCC1, SMARCC2, SMARCD1, SMARCD2, SMARCD3, SMARCE1, SMNDC1, SNRPA1, SNRPB, SNRPB2, SNRPD1, SNRPD2, SNRPD3, SNRPE, SNRPF, SNRPG, SNRPN, SS18, SS18L1, SSRP1, SUMO1, SUPT16H, TCF12, TCF19, TCF3, TCF4, U2SURP, UBE2I, WDR5, X59360, ZMYND8, ZNF532, ZNF592, ZNF687, ZNF827
Influenza A virus (A/Puerto Rico/8/1934(H1N1)) genes: NP, PA, PB1, PB2
Influenza A virus genes: NS, Unknown